beta-D-Man-(1->3)-beta-D-Glc-(1->3)-alpha-D-GlcNAc-PP-Und (cpd47348) in ModelSEED biochemistry

formula C75H123NO22P2, charge -2, mass 1452.738; SMILES CC(=O)N[C@H]1[C@@H](OP(=O)([O-])OP(=O)([O-])OC/C=C(/C)CC/C=C(/C)CC/C=C(/C)CC/C=C(/C)CC/C=C(/C)CC/C=C(/C)CC/C=C(/C)CC/C=C(/C)CC/C=C(\C)CC/C=C(\C)CCC=C(C)C)O[C@H](CO)[C@@H](O)[C@@H]1O[C@@H]1O[C@H](CO)[C@@H](O)[C@H](O[C@@H]2O[C@H](CO)[C@@H](O)[C@H](O)[C@@H]2O)[C@H]1O; InChIKey WEOMLABQFSVBKP-WQZYXMGSSA-L

Synonyms: beta-D-mannopyranosyl-(1->3)-beta-D-glucopyranosyl-(1->3)-N-acetyl-alpha-D-glucosaminyl-diphospho-ditrans,octacis-undecaprenol

MetaCyc CPD-23857

Formed in:
- GDP-mannose + beta-D-Glc-(1->3)-alpha-D-GlcNAc-diphospho-ditrans,octacis-undecaprenol <=> GDP + H+ + beta-D-Man-(1->3)-beta-D-Glc-(1->3)-alpha-D-GlcNAc-PP-Und (rxn60705)
Consumed in:
- dTDP-3-deoxy-3-formamido-alpha-D-fucose + beta-D-Man-(1->3)-beta-D-Glc-(1->3)-alpha-D-GlcNAc-PP-Und <=> H+ + dTDP + alpha-D-Fuc3NFo-(1->3)-beta-D-Man-(1->3)-beta-D-Glc-(1->3)-alpha-D-GlcNAc-PP-undecaprenol (rxn58633)